Reaction: S-Acetoacetylglutathione (MNXM169051) + H2O (WATER) = glutathione (MNXM490899) + acetoacetate (MNXM729595)
Not balanced or not checked.
Compounds:
- S-Acetoacetylglutathione (MNXM169051; sabiorkM:25309)
- H2O (WATER; mnx:WATER), H2O, charge 0, SMILES [H]O[H]
- glutathione (MNXM490899; chebi:57925), C10H16N3O6S, charge -1, SMILES [NH3+][C@@H](CCC(=O)N[C@@H](CS)C(=O)NCC(=O)[O-])C(=O)[O-]
- acetoacetate (MNXM729595; chebi:13705), C4H5O3, charge -1, SMILES CC(=O)CC(=O)[O-]

The same reaction in each source database:
- SABIO-RK: H2O + S-Acetoacetylglutathione = Reduced glutathione + Acetoacetate

Names: hydroxyacylglutathione hydrolase
EC numbers: 3.1.2.6 (hydroxyacylglutathione hydrolase)
Source identifiers: SABIO-RK 10436
MetaNetX MNXR129715
